Drug metabolism - other enzymes in Arabidopsis thaliana
Subsystem of Published model iRS1597, a genome-scale metabolic model of Arabidopsis thaliana. It holds 11 reactions and 11 genes.
The model file names no subsystems; reactions are grouped by the subsystem or pathway that their identifiers have in BiGG, VMH, KEGG or MetaCyc, so a group may be only a fragment of its pathway.

reaction | equation | compartment | EC | gene rule | PMID
R08221_c: 5'-deoxy-5-fluorocytidine aminohydrolase | H2O + 5'-Deoxy-5-fluorocytidine → NH3 + 5'-Deoxy-5-fluorouridine | cytoplasm | - | CDA1 [AT2G19570] | -
R08231_c: 5-fluorouridine monophosphate:diphosphate | 5-Phospho-alpha-D-ribose 1-diphosphate + 5-FU → Diphosphate + 5-Fluorouridine monophosphate | cytoplasm | - | AT3G54470 | -
R08233_c: ATP:5-fluorodeoxyuridine 5'-phosphotransferase | ATP + 5-Fluorodeoxyuridine → ADP + 2 H+ + 5-Fluorodeoxyuridine monophosphate | cytoplasm | - | TK1a [AT3G07800] and TK1b [AT5G23070] | -
R08237_c: 6-thioinosine 5'-monophosphate:diphosphate | 5-Phospho-alpha-D-ribose 1-diphosphate + 6-Mercaptopurine → Diphosphate + 6-Thioinosine-5'-monophosphate | cytoplasm | - | HGPT [AT1G71750] | -
R08238_c: 6-methylthiopurine 5'-monophosphate ribonucleotide:diphosphate | 5-Phospho-alpha-D-ribose 1-diphosphate + 6-Methylmercaptopurine → Diphosphate + 6-Methylthiopurine 5'-monophosphate ribonucleotide | cytoplasm | - | HGPT [AT1G71750] | -
R08240_c: 6-thioinosine 5'-monophosphate:NAD+ oxidoreductase | NADH + H+ + 6-Thioxanthine 5'-monophosphate → H2O + NAD+ + 6-Thioinosine-5'-monophosphate | cytoplasm | - | AT1G16350 or AT1G79470 | -
R08243_c: inosine triphosphate pyrophosphatase | H2O + 6-Mercaptopurine ribonucleoside triphosphate → Diphosphate + 2 H+ + 6-Thioinosine-5'-monophosphate | cytoplasm | - | AT4G13720 | -
R08245_c: 6-thioguanosine monophosphate:diphosphate | 5-Phospho-alpha-D-ribose 1-diphosphate + Thioguanine → Diphosphate + 6-Thioguanosine monophosphate | cytoplasm | - | HGPT [AT1G71750] | -
R08227_c: 5,6-dihydro-5-fluorouracil amidohydrolase | H2O + 5,6-Dihydro-5-fluorouracil → alpha-Fluoro-beta-ureidopropionic acid | cytoplasm | - | PYD2 [AT5G12200] | -
R08228_c: alpha-fluoro-beta-ureidopropionic acid amidohydrolase | H2O + alpha-Fluoro-beta-ureidopropionic acid → CO2 + NH3 + alpha-Fluoro-beta-alanine | cytoplasm | - | BETA-UP [AT5G64370] | -
R08244_c: 6-thioxanthine 5'-monophosphate:L-glutamine amido-ligase | H2O + ATP + L-Glutamine + 6-Thioxanthine 5'-monophosphate → Diphosphate + AMP + L-Glutamate + 6-Thioguanosine monophosphate | cytoplasm | - | AT1G63660 | -

Genes: CDA1, AT3G54470, TK1a, TK1b, HGPT, AT1G16350, AT1G79470, AT4G13720, PYD2, BETA-UP, AT1G63660